Class: transporter

Ligands:
1. neurounina-1 (activator, activation; pEC50 8.8; rat; PMID 23066092)
2. SAR296968 (inhibitor, inhibition; pIC50 7.6; human; PMID 33602875)

Target: Sodium/calcium exchanger 2
Family: SLC8 family of sodium/calcium exchangers
Genes: human SLC8A2; mouse Slc8a2; rat Slc8a2